GINsim logical model, repository karenunez/moDC_model_differentiation: Karen_MoDC_25Jan2021 (part 2 of 2)

Publication: PMID 8145033

Sallusto and Lazavecchia (1994) described for the first time a protocol enabling the differentiate human monocytes into dendritic cells (moDC)  in vitro, in the presence of granulocyte macrophage colony stimulating factor (CSF2) and interleukin 4 (IL4) [1].
This model integrates current data on the signaling pathways involved in this differentiation process, together with relevant transcription factor and chromatin mark ChIP-seq data
In particular, we consider novel putative regulatory interactions based on the prediction of TF binding sites in regulatory regions delineated with ChromHMM and public epigenomic ChIP-seq data) proximal to target genes, using the tool matrix-scan from the RSAT software suite [2] together with selected  transcriptional factor binding profiles from the JASPAR database [3]

- MAOA: levels 0-1. Amine oxidase [flavin-containing] A  [1].  MAOA catalyzes the oxidative deamination of biogenic and xenobiotic amines and has important functions in the metabolism of neuroactive and vasoactive amines in the central nervous system and peripheral tissues [1].  The IL4/,Jak1/Stat3/Stat6 cascade regulates the expression of critical inflammatory genes, including ALOX15, monoamine oxidase A (MAOA), and the scavenger receptor CD36 [2]. Using matrix-scan, we predicted binding sites for STAT6 and PU1 in the regulatory region of the MAOA coding gene.
- HLA_DR: levels 0-1. HLA class II histocompatibility antigen, DRB1 beta chain [1], expressed by DCs [2,3] STAT5 promotes the expression of MHC class II transactivatorprotein (CIITA), which is essential for proper transcripiton of the MHC class II promoter [4].
- ALOX15: levels 0-1. Polyunsaturated fatty acid lipoxygenase ALOX15 [1].  Non-heme iron-containing dioxygenase that catalyzes the stereo-specific peroxidation of free and esterified polyunsaturated fatty acids generating a spectrum of bioactive lipid mediators [1]. The IL4-Jak1-Stat3-Stat6 cascade regulates the expression of critical inflammatory genes, including ALOX15 [2]. Using matrix-scan, we predicted binding sites for STAT3 in the regulatory region of the ALOX15 coding gene.
- TIMP3: levels 0-1. Metalloproteinase inhibitor 3 [1].  IL-4 specifically stimulates the expression of TIMP3 mRNA [2].  Using matrix-scan, we predicted binding sites for AP1 and IRF4 in the regulatory region of the TIMP3 coding gene.
- DUSP6: levels 0-1. Dual specificity protein phosphatase 6 [1]. DUSP6 inactivates MAP kinases and has a specificity for the ERK family. MEK1/2 inhibitor U0126 treatment significantly reduces the expression of wellknown targets of ERK (FOS, MYC, DUSP6) [2].
- CCL2: levels 0-1. C-C motif chemokine 2  [1].  CCL2 is a chemokine constitutively produced by immature MDDCs, acting as a ligand for C-C chemokine receptor CCR2 [1]. The CCL2 chemokine directs monocyte/macrophage recruitmentinto tissues under resting and inflamed conditions [2]. ERK upregulated CCL2 expression while impairing the expression of DC maturation markers (RUNX3, ITGB7, IDO1) [3].  Using matrix-scan, we predicted binding sites for FOXO1, STAT3 and STAT5 in the regulatory regio of the CCL2 coding gene.
- CCL22: levels 0-1. C-C motif chemokine 22 [1], moDC marker [2].  May play a role in the trafficking of activated/effector T-lymphocytes to inflammatory sites and other aspects of activated T-lymphocyte physiology. Chemotactic for monocytes, dendritic cells and natural killer cells [1].  Using Matrix-scan , we predicted binding sites for AHR, NCOR2, FOXO1, KLF4, and MAFB in the regulatory region, annotated with chromHMM in this study, of the CCL22 gene.
- TLR3: levels 0-1. Toll-like receptor 3 [1], moDC marker[2]. TLRs control host immune response against pathogens through recognition of molecular patterns specific to microorganisms [1]. Using matrix-scan, we predicted binding sites for IRF4 and PRDM1 in the regulatory region of the TLR3 coding gene.
- TLR4: levels 0-1. Toll-like receptor 4 [1], moDC marker [2,3].  TLR4 cooperates with LY96 and CD14 to mediate the innate immune response to bacterial lipopolysaccharide (LPS) [1]).  Using matrix-scan, we predicted binding sites for AP1, IRF4, PRDM1 and PU1 in the regulatory region of the TLR4 coding gene.
- TLR6: levels 0-1. Toll-like receptor 6 [1], moDC marker [2,3,4].  TLR6 participates in the innate immune response to Gram-positive bacteria and fungi. TLR6 specifically recognizes diacylated and, to a lesser extent, triacylated lipopeptides [1]. Using matrix-scan, we predicted binding sites for CEBPa, CEBPb and STAT6 in the regulatory region of the TLR6 coding gene.
- TLR7: levels 0-1. Toll-like receptor 7 [1], moDC marker [2].  Endosomal receptor that plays a key role in innate and adaptive immunity. ILR7 controls host immune response against pathogens through recognition of uridine containing single strand RNAs (ssRNAs) of viral origin or guanosine analogs [1].  Using matrix-scan, we predicted binding sites for CEBPa, CEBPb and IRF4 in the regulatory region of the TLR7 coding gene.
- TLR8: levels 0-1. Toll-like receptor 8 [1], moDC marker [2]. Endosomal receptor that plays a key role in innate and adaptive immunity.  TLR8 controls host immune response against pathogens through recognition of RNA degradation products specific to microorganisms that are initially processed by RNASET2 [3] Using matrix-scan, we predicted binding sites for CEBPA, KLF4 and STAT6 in the regulatory region of TLR8 coding gene.
- CD48: levels 0-1. CD48 antigen [1], expressed in moDC [2], ligand for CD2 and presumably involved in regulating T-cell activation [1]. Using matrix-scan, we predicted binding sites for IRF4 and PU1 in the regulatory region of the CD48 coding gene.
- CD1A: levels 0-1. T-cell surface glycoprotein CD1a [1]. Antigen-presenting protein that binds self and non-self lipid and glycolipid antigens and presents them to T-cell receptors on natural killer T-cells [1].  IL4 signaling upregulates CD1a on cell surface of DC cells [2]. NCOR2 silencing repressed CD1A, that is one of the IL-4 signature genes [3]. Using matrix-scan, we predicted binding sites for BATF3, CEBPA, CEBPB, CREB1, IRF4, PRDM1, PU1 and NCOR2 in the regulatory region of the CD1A coding gene.
- CD1B: levels 0-1. T-cell surface glycoprotein CD1b [1].  During protein synthesis and maturation, CD1 family members bind endogenous lipids that are replaced by lipid or glycolipid antigens when the proteins are internalized and pass through endosomes or lysosomes, before trafficking back to the cell surface [1].  Human inflammatory moDC are HLADR CD11c cells that express markers found on classical DC such as CD1c, CD1a, CD1b [2].  Using matrix-scan, we predicted binding sites for CEBPA, CEBPB, IRF4 and PRDM1 in the regulatory region of the CD1B coding gene.
- CD1C: levels 0-1. T-cell surface glycoprotein CD1c [1], expressed in DC [2]. Antigen-presenting protein that binds self and non-self lipid and glycolipid antigens and presents them to T-cell receptors on natural killer T-cells. Using matrix-scan, we predicted binding sites for FOXO1, IRF4, NR4A1, PU1 and STAT6 in the regulatory region of the CD1C coding gene.
- CD40: levels 0-1. Tumor necrosis factor receptor superfamily member 5 [1], moDC marker [2]. Receptor for TNFSF5/CD40LG [3].  CD40 transduces TRAF6- and MAP3K8-mediated signals that activate ERK in macrophages and B cells, leading to induction of immunoglobulin secretion [1]. Using matrix-scan, we predicted binding sites for AP1 in the regulatory region of the CD40 coding gene.
- CD86: levels 0-1. T-lymphocyte activation antigen CD86 [1], moDC marker [2,3].  Receptor involved in the costimulatory signal essential for T-lymphocyte proliferation and interleukin-2 production, by binding CD28 or CTLA-4.  CD86 presumably plays a critical role in the early events of T-cell activation and costimulation of naive T-cells. Using matrix-scan, we predicted binding sites for AP1 in the regulatory region of the CD86 coding gene.
- CD83: levels 0-1. CD83 antigen [1], moDC marker [2,3]. CD83 presumably plays a significant role in antigen presentation or the cellular interactions that follow lymphocyte activation. Using matrix-scan, we predicted binding sites for IRF4, NFKB2 and STAT6 in the regulatory regio of the CD83 coding gene.
- CD209: levels 0-1. CD209 antigen [1], moDC marker [2].  Pathogen-recognition receptor expressed on the surface of immature dendritic cells (DCs) and involved in initiation of primary immune response.  CD209  mediates the endocytosis of pathogen,s which are subsequently degraded in lysosomal compartments.  CD209 was found exclusively expressed by MOs GMCS IL4 (0 tp 72h) [3].  Treatment with a STAT6 inhibitor affected the presence of the surface markers CD209 and CD83 during GM-CSF/IL-4-mediated differentiation to DCs [4]. Using matrix-scan, we predicted binding sites for AP1, CREB1, ELK4, IRF4, PU1 and STAT6 in t
- CD141: levels 0-1. Thrombomodulin [1,2], marker for moDC [3]. CD141 is a specific endothelial cell receptor that forms a 1:1 stoichiometric complex with thrombin. This complex is responsible for the conversion of protein C to the activated protein Ca [1].  Using matrix-scan, we predicted binding sites for ATF1, CEBPa, CREB1, IRF4 and USF1 in the regulatory region of the CD141 coding gene.
- CD226: levels 0-1. CD226 antigen [1], expressed in moDCs [2]. Involved in intercellular adhesion, stimulates T-cell proliferation and cytokine production [1]. Using matrix-scan, we predicted binding sites for BATF3, CEBPa, FOXO1, IRF4, PRDM1, PU1, STAT3, STAT5, STAT6 and USF1 in the regulatory region of the CD226 coding  gene.
- DEC205: levels 0-1. Lymphocyte antigen 75 [1], moDC marker [2].  Acts as an endocytic receptor to direct captured antigens from the extracellular space to a specialized antigen-processing compartment (By similarity).  Using matrix-scan, we predicted binding sites for FOXO1, AP1 and PRDM1 in the regulatory region of the DEC205 gene.
- DCIR: levels 0-1. C-type lectin domain family 4 member A [1,2], moDC marker [3]. Using matrix-scan, we predicted binding sites for STAT6 and PU1 in the regulatory region of the DCIR coding gene.
- Tet2: levels 0-1. Methylcytosine dioxygenase Tet2 [1].  Tet2 catalyzes the conversion of the modified genomic base 5-methylcytosine (5mC) into 5-hydroxymethylcytosine (5hmC) and plays a key role in active DNA demethylation.  Tet2 has a preference for 5-hydroxymethylcytosine in CpG motifs [1].  TET2 downregulation partially impaired demethylation of both common and DC/ MAC-specific genes.  PU1 has been shown to recruit TET2 [2].
- PTPN1: levels 0-1. Tyrosine-protein phosphatase non-receptor type 1 [1].  PTPN1 acts as a regulator of endoplasmic reticulum unfolded protein response.  It mediates the dephosphorylation of EIF2AK3 and PERK and thereby inactivates their protein kinase [2].
- SOCS: levels 0-1. Suppressor of cytokine signaling 1 [1].  SOCS family proteins form part of a classical negative feedback system that regulates cytokine signal transduction.  SOCS1 is involved in negative regulation of cytokines that signal through the JAK/STAT3 pathway [1]. SOCS proteins are themselves encoded by STAT target genes and thus provide a transcription dependent negative feedback mechanism [2].
- CD14: levels 0-1. Monocyte differentiation antigen CD14 [1].  Coreceptor for bacterial lipopolysaccharide [1].  In concert with LBP, CD14  binds to monomeric lipopolysaccharide and delivers it to the LY96/TLR4 complex, thereby mediating the innate immune response to bacterial lipopolysaccharide [2]. The CD14 promoter is induced by KLF4 [3]. Using matrix-scan, we predict binding sites for FOXO1, KLF4, STAT3 and STAT5 in the regulatory region of CD14 coding gene.
- SELL: levels 0-1. L-selectin, monocyte associated [1], expressed in monocytes [2].  Calcium-dependent lectin that mediates cell adhesion by binding to glycoproteins on neighboring cells [1]. Using matrix-scan, we predicted binding sites for STAT6, FOXO1 and PRDM1 in the regulatory region of the SELL coding gene.
- CD163: levels 0-1. Scavenger receptor cysteine-rich type 1 protein M130 [1], expressed in macrophages [2]. Acute phase-regulated receptor involved in clearance and endocytosis of hemoglobin/haptoglobin complexes by macrophages, presumably thereby protecting tissues from free hemoglobin-mediated oxidative damage [1]. Using matrix-scan, we predicted binding sites for PRDM1, IRF8 and MAF8 in the regulatory region of  the CD163 coding gene.
- CD206: levels 0-1. Macrophage mannose receptor 1 [1], expressed in macrophage [2].  CD206 mediates the endocytosis of glycoproteins by macrophages.  CD206 binds both sulfated and non-sulfated polysaccharide chains [1]. Using matrix-scan, we predicted binding sites for MAFB, IRF8, USF1, and PRDM1 in the regulatory region of the CD206 coding gene.
- MERTK: levels 0-1. Tyrosine-protein kinase Mer [1], expressed in macrophages [2]. MERTK transduces signals from the extracellular matrix into the cytoplasm by binding to several ligands including LGALS3, TUB, TULP1 or GAS6.   MERTK regulates many physiological processes including cell survival, migration, differentiation, and phagocytosis of apoptotic cells [1].  Using matrix-scan, we predicted binding sites for IRF8 and MAFB in the regulatory region of the MERTK coding gene.
- CCDC151: levels 0-1. Coiled-coil domain-containing protein 115 [1], expressed in macrophages [2]. Ciliary protein involved in outer dynein arm assembly and required for motile cilia function [1]. Using matrix-scan, we predicted TFBS for PU1, CEBPB and AP1 in the regulatory region of the CCDC151 coding gene.
- BCL2: levels 0-1. Apoptosis regulator Bcl-2 [1]. Bcl-2 suppresses apoptosis in a variety of cell systems including factor-dependent lymphohematopoietic and neural cells. Bcl-2 regulates cell death by controlling the mitochondrial membrane permeability.  BCL2 is involved in a feedback loop system with caspases.  STAT3 blocks the formation of autophagosomes by driving increased expression of antiautophagic genes Bcl2, Bcl2l1 and Mcl1 and suppression of the proautophagic gene Becn1, which encodes BCL1 [2,3].
- BECN1: levels 0-1. Beclin-1 [1].  Plays a central role in autophagy and acts as core subunit of the PI3K complex that mediates formation of phosphatidylinositol 3-phosphate.  GM CSF presumably induces autophagy by activating JNK, leading to the release of Beclin1 during monocyte differentiation. STAT3 blocks the formation of autophagosomes by driving increased expression of antiautophagic genes Bcl2, Bcl2l1 and Mcl1 and suppressing the proautophagic gene Becn1, which encodes BECN1 [2,3].

Logical rules
- CSF2R: level 1 if CSF2; otherwise 0
   inputs: CSF2 (activates), JAK2 (activates)
- IL4R: level 1 if IL4; otherwise 0
   inputs: IL4 (activates)
- AhR: level 1 if (NCOR2 and USF1 and STAT6) or (IRF4 and STAT6 and not ERK); otherwise 0
   inputs: ERK (inhibits), IRF4 (activates), USF1 (activates), NCOR2 (activates), STAT6 (activates)
- AP1: level 1 if JUN and FOS; otherwise 0
   inputs: FOS (activates), JUN (activates), AP1 (activates)
- ATF1: level 1 if STAT6; otherwise 0
   inputs: STAT6 (activates)
- BATF3: level 1 if USF1 or IRF8; otherwise 0
   inputs: USF1 (activates), IRF8 (activates)
- CEBPa: level 1 if PU1 and not FOXO1 and not IRF8 and not STAT5; otherwise 0
   inputs: STAT5 (inhibits), CEBPa (activates), FOXO1 (inhibits), PU1 (activates), IRF8 (inhibits)
- CEBPb: level 1 if PU1 and (CEBPa or MAFB); otherwise 0
   inputs: CEBPa (activates), MAFB (activates), PU1 (activates), CEBPb (activates)
- FOS: level 1 if ERK; otherwise 0
   inputs: ERK (activates)
- cMYC: level 1 if ERK and not GSK3B; otherwise 0
   inputs: GSK3B (inhibits), ERK (activates)
- CREB: level 1 if AKT or ERK; otherwise 0
   inputs: ERK (activates), AKT (activates)
- ELK4: level 1 if ERK; otherwise 0
   inputs: ERK (activates)
- FOXO1: level 1 if (PU1 or KLF4) and not AKT; otherwise 0
   inputs: PU1 (activates), KLF4 (activates), AKT (inhibits)
- IRF4: level 1 if AhR or (PU1 and STAT6 and NFKB1_RelA and IRF4); otherwise 0
   inputs: NFKB1_RelA (activates), IRF4 (activates), AhR (activates), PU1 (activates), STAT6 (activates)
- IRF8: level 1 if (PU1 or KLF4) and not NCOR2; otherwise 0
   inputs: NCOR2 (inhibits), PU1 (activates), KLF4 (activates)
- KLF4: level 1 if (NR4A1 and IRF8 and AP1) or (PU1:1 and not STAT5); otherwise 0
   inputs: STAT5 (inhibits), NR4A1 (activates), PU1 (activates), IRF8 (activates), AP1 (activates)
- MAFB: level 1 if (CEBPb or IRF8) and not AhR and not PU1:2; otherwise 0
   inputs: AhR (inhibits), PU1 (inhibits), CEBPb (activates), IRF8 (activates)
- NFKB1_RelA: level 1 if IKK; otherwise 0
   inputs: STAT6 (activates), IKK (activates)
- NFKB2: level 1 if NFKB1_RelA or STAT5; otherwise 0
   inputs: STAT5 (activates), NFKB1_RelA (activates)
- NR4A1: level 1 if ERK and STAT6; otherwise 0
   inputs: ERK (activates), STAT6 (activates)
- PRDM1: level 1 if IRF4 and AhR and not KLF4; otherwise 0
   inputs: IRF4 (activates), AhR (activates), KLF4 (inhibits)
- PU1: level 2 if ERK and STAT6; level 1 if (ERK or STAT6) and not (ERK and STAT6); otherwise 0
   inputs: ERK (activates), STAT6 (activates)
- STAT3: level 2 if JAK1 and not SHP1; level 1 if JAK1 and SHP1; otherwise 0
   inputs: JAK1 (activates), SHP1 (inhibits), SOCS (inhibits)
- STAT5: level 1 if Src or JAK2; otherwise 0
   inputs: Src (activates), JAK2 (activates)
- STAT6: level 1 if JAK3; otherwise 0
   inputs: JAK3 (activates)
- USF1: level 1 if PU1 or KLF4; otherwise 0
   inputs: PU1 (activates), KLF4 (activates)
- NCOR2: level 1 if IRF4 or AhR or STAT6; otherwise 0
   inputs: IRF4 (activates), AhR (activates), STAT6 (activates)
- JAK2: level 1 if CSF2R and not PTPN1; otherwise 0
   inputs: CSF2R (activates), PTPN1 (inhibits)
- Src: level 1 if CSF2R:1 or JAK2; otherwise 0
   inputs: CSF2R (activates), JAK2 (activates)
- PI3K: level 1 if RAS or JAK2; otherwise 0
   inputs: RAS (activates), JAK2 (activates)
- PIP3: level 1 if PI3K and not PTEN; otherwise 0
   inputs: PI3K (activates), PTEN (inhibits)
- AKT: level 1 if PIP3 and not NCOR2; otherwise 0
   inputs: NCOR2 (inhibits), PIP3 (activates)
- PTEN: level 1 if MAGI1 and MEK1; otherwise 0
   inputs: MAGI1 (activates), MEK1 (activates)
- MEK1: level 1 if RAF or (AKT and ERK); otherwise 0
   inputs: ERK (activates), RAF (activates), AKT (activates)
- MAGI1: level 1 if MEK1; otherwise 0
   inputs: MEK1 (activates)
- CLIP1: level 1 if mTORC1 or PU1; otherwise 0
   inputs: mTORC1 (activates), PU1 (activates)
- mTORC1: level 1 if AKT; otherwise 0
   inputs: AKT (activates)
- SHC_GRB2_mSOS: level 1 if CSF2R; otherwise 0
   inputs: CSF2R (activates)
- RAS: level 1 if SHC_GRB2_mSOS; otherwise 0
   inputs: SHC_GRB2_mSOS (activates)
- RAF: level 1 if RAS; otherwise 0
   inputs: RAS (activates)
- ERK: level 1 if MEK1; otherwise 0
   inputs: DUSP6 (inhibits), MEK1 (activates)
- JUN: level 1 if JNK; otherwise 0
   inputs: JNK (activates)
- JNK: level 1 if ERK; otherwise 0
   inputs: ERK (activates)
- TAU: level 1 if ERK; otherwise 0
   inputs: ERK (activates)
- CPLA2: level 1 if ERK; otherwise 0
   inputs: ERK (activates)
- FLT3: level 1 if PU1; otherwise 0
   inputs: PU1 (activates)
- GSK3B: level 1 if not AKT; otherwise 0
   inputs: AKT (inhibits)
- IKK: level 1 if CSF2R or AKT; otherwise 0
   inputs: CSF2R (activates), AKT (activates)
- JAK3: level 1 if IL4R; otherwise 0
   inputs: IL4R (activates)
- JAK1: level 1 if IL4R; otherwise 0
   inputs: IL4R (activates)
- SHP1: level 1 if USF1:1 and not LnC_DC; otherwise 0
   inputs: USF1 (activates), LnC_DC (inhibits)
- CIITA: level 1 if STAT5; otherwise 0
   inputs: STAT5 (activates)
- ITGAX: level 1 if IRF4 and PU1 and PRDM1; otherwise 0
   inputs: IRF4 (activates), PU1 (activates), PRDM1 (activates)
- LnC_DC: level 1 if PU1 and IRF4 and STAT5; otherwise 0
   inputs: STAT5 (activates), IRF4 (activates), PU1 (activates)
   PMID 24744378, PMID 28465674
- IL4_gene: level 1 if STAT6; otherwise 0
   inputs: STAT6 (activates)
- DUOX1: level 1 if STAT6 and IRF4 and PU1; otherwise 0
   inputs: IRF4 (activates), PU1 (activates), STAT6 (activates)
- SLAMF1: level 1 if STAT6 and IRF4 and ELK4; otherwise 0
   inputs: IRF4 (activates), ELK4 (activates), STAT6 (activates)
- MAOA: level 1 if STAT6 and NCOR2 and PU1; otherwise 0
   inputs: NCOR2 (activates), PU1 (activates), STAT6 (activates)
- HLA_DR: level 1 if STAT3 or (STAT6 and CIITA); otherwise 0
   inputs: CIITA (activates), STAT3 (activates), STAT6 (activates)
- ALOX15: level 1 if CREB and STAT6 and STAT3; otherwise 0
   inputs: STAT3 (activates), CREB (activates), STAT6 (activates)
- TIMP3: level 1 if STAT6 and AP1 and IRF4; otherwise 0
   inputs: IRF4 (activates), STAT6 (activates), AP1 (activates)
- DUSP6: level 1 if ERK; otherwise 0
   inputs: ERK (activates)
- CCL2: level 1 if ERK and STAT5 and STAT3 and FOXO1; otherwise 0
   inputs: STAT5 (activates), ERK (activates), STAT3 (activates), FOXO1 (activates)
- CCL22: level 1 if (AhR and NCOR2 and FOXO1) or (KLF4 and MAFB); otherwise 0
   inputs: NCOR2 (activates), MAFB (activates), AhR (activates), FOXO1 (activates), KLF4 (activates)
- TLR3: level 1 if IRF4 or PRDM1; otherwise 0
   inputs: IRF4 (activates), PRDM1 (activates)
- TLR4: level 1 if AP1 or IRF4 or PRDM1 or PU1; otherwise 0
   inputs: IRF4 (activates), PU1 (activates), PRDM1 (activates), AP1 (activates)
- TLR6: level 1 if CEBPa or CEBPb or STAT6; otherwise 0
   inputs: CEBPa (activates), CEBPb (activates), STAT6 (activates)
- TLR7: level 1 if CEBPa or CEBPb or IRF4; otherwise 0
   inputs: CEBPa (activates), IRF4 (activates), CEBPb (activates)
- TLR8: level 1 if KLF4 or CEBPa or STAT6 or BATF3; otherwise 0
   inputs: CEBPa (activates), BATF3 (activates), KLF4 (activates), STAT6 (activates)
- CD48: level 1 if PU1 and IRF4; otherwise 0
   inputs: IRF4 (activates), PU1 (activates)
- CD1A: level 1 if (BATF3 or CEBPa or CEBPb or CREB) and IRF4 and PU1 and PRDM1 and NCOR2; otherwise 0
   inputs: CEBPa (activates), IRF4 (activates), NCOR2 (activates), BATF3 (activates), PU1 (activates), CEBPb (activates), CREB (activates), PRDM1 (activates)
- CD1B: level 1 if (CEBPa or CEBPb or IRF4) and PRDM1; otherwise 0
   inputs: CEBPa (activates), IRF4 (activates), CEBPb (activates), PRDM1 (activates)
- CD1C: level 1 if FOXO1 and IRF4 and NR4A1 and PU1 and STAT6; otherwise 0
   inputs: IRF4 (activates), FOXO1 (activates), NR4A1 (activates), PU1 (activates), STAT6 (activates)
- CD40: level 1 if AP1; otherwise 0
   inputs: AP1 (activates)
- CD86: level 1 if AP1; otherwise 0
   inputs: AP1 (activates)
- CD83: level 1 if STAT6 and NFKB2 and IRF4; otherwise 0
   inputs: NFKB2 (activates), IRF4 (activates), STAT6 (activates)
- CD209: level 1 if AP1 and CREB and ELK4 and IRF4 and PU1 and STAT6; otherwise 0
   inputs: IRF4 (activates), ELK4 (activates), PU1 (activates), CREB (activates), STAT6 (activates), AP1 (activates)
- CD141: level 1 if (CEBPa or CREB) and USF1 and ATF1 and IRF4; otherwise 0
   inputs: CEBPa (activates), IRF4 (activates), USF1 (activates), ATF1 (activates), CREB (activates)
- CD226: level 1 if (BATF3 or CEBPa) and FOXO1 and IRF4 and PRDM1 and PU1 and STAT3 and STAT5 and STAT6 and USF1; otherwise 0
   inputs: STAT5 (activates), CEBPa (activates), IRF4 (activates), USF1 (activates), BATF3 (activates), STAT3 (activates), FOXO1 (activates), PU1 (activates), PRDM1 (activates), STAT6 (activates)
   PMID 29262348
- DEC205: level 1 if FOXO1 and AP1 and PRDM1; otherwise 0
   inputs: FOXO1 (activates), PRDM1 (activates), AP1 (activates)
- DCIR: level 1 if STAT6 and PU1; otherwise 0
   inputs: PU1 (activates), STAT6 (activates)
- Tet2: level 1 if PU1; otherwise 0
   inputs: PU1 (activates)
- PTPN1: level 1 if AhR; otherwise 0
   inputs: AhR (activates)
- SOCS: level 1 if STAT3; otherwise 0
   inputs: STAT3 (activates)
- CD14: level 1 if STAT3 and FOXO1 and KLF4 and not STAT5; otherwise 0
   inputs: STAT5 (inhibits), STAT3 (activates), FOXO1 (activates), KLF4 (activates)
- SELL: level 1 if STAT6 and FOXO1 and not PRDM1; otherwise 0
   inputs: FOXO1 (activates), PRDM1 (inhibits), STAT6 (activates)
- CD163: level 1 if MAFB and IRF8 and not PRDM1:1; otherwise 0
   inputs: MAFB (activates), IRF8 (activates), PRDM1 (inhibits)
- CD206: level 1 if MAFB and IRF8 and USF1 and not PRDM1; otherwise 0
   inputs: USF1 (activates), MAFB (activates), IRF8 (activates), PRDM1 (inhibits)
- MERTK: level 1 if IRF8 and MAFB; otherwise 0
   inputs: MAFB (activates), IRF8 (activates)
- CCDC151: level 1 if PU1:1 and AP1 and CEBPb; otherwise 0
   inputs: PU1 (activates), CEBPb (activates), AP1 (activates)
- BCL2: level 1 if not JNK and STAT3:2; otherwise 0
   inputs: JNK (inhibits), STAT3 (activates)
- BECN1: level 1 if not STAT3 and not BCL2 and JNK; otherwise 0
   inputs: JNK (activates), STAT3 (inhibits), BCL2 (inhibits)